# CA9 (carbonic anhydrase 9)

Organism: Homo sapiens
Source: PhosphoSitePlus regulatory sites

Modified sites with a known effect (2):
- T443 phosphorylation: RRQHRRGtKGGVSYR | function: molecular association, regulation; enzymatic activity, induced | process: cell motility, induced | protein binding: MMP14 (induced) | PMID 22037869; 28692057
- S448 phosphorylation: RGTKGGVsYRPAEVA | function: molecular association, regulation; enzymatic activity, inhibited | protein binding: MMP14 (induced) | PMID 22037869; 28692057

Protein type: EC 4.2.1.1; Energy Metabolism - nitrogen; Lyase; Membrane protein, integral; Nucleolus
UniProt: Q16790
